MNXR197599: UDP-alpha-D-glucose:vancomycin aglycone 48-O-beta-glucosyltransferase

Reaction: UDP + Desvancosaminyl-vancomycin = UDP-alpha-D-glucose + vancomycin aglycone
Mass and charge balanced.
Compounds:
- UDP (MNXM1102128; chebi:58223), C9H11N2O12P2, charge -3, SMILES O=C1C=CN([C@@H]2O[C@H](COP(=O)([O-])OP(=O)([O-])[O-])[C@@H](O)[C@H]2O)C(=O)N1
- Desvancosaminyl-vancomycin (MNXM1368153; seedM:cpd31297), C59H62Cl2N8O22, charge 0, SMILES C[NH2+][C@H](CC(C)C)C(=O)N[C@H]1C(=O)N[C@@H](CC(N)=O)C(=O)N[C@H]2C(=O)N[C@H]3C(=O)N[C@H](C(=O)N[C@@H](C(=O)[O-])C4=CC(O)=CC(O)=C4C4=CC3=CC=C4O)[C@H](O)C3=CC=C(OC4=CC2=CC(=C4O[C@@H]2O[C@H](CO)[C@@H](O)[C@H](O)[C@H]2O)OC2=CC=C(C=C2Cl)[C@H]1O)C(Cl)=C3
- UDP-alpha-D-glucose (MNXM1364019; chebi:58885), C15H22N2O17P2, charge -2, SMILES O=C1C=CN([C@@H]2O[C@H](COP(=O)([O-])OP(=O)([O-])O[C@H]3O[C@H](CO)[C@@H](O)[C@H](O)[C@H]3O)[C@@H](O)[C@H]2O)C(=O)N1
- vancomycin aglycone (MNXM728831; chebi:77981), C53H51Cl2N8O17, charge -1, SMILES C[NH2+][C@H](CC(C)C)C(=O)N[C@H]1C(=O)N[C@@H](CC(N)=O)C(=O)N[C@H]2C(=O)N[C@H]3C(=O)N[C@H](C(=O)N[C@H](C(=O)[O-])C4=C(C(O)=CC(O)=C4)C4=CC3=CC=C4O)[C@H](O)C3=CC=C(OC4=CC2=CC(=C4[O-])OC2=C(Cl)C=C(C=C2)[C@H]1O)C(Cl)=C3
EC numbers: 2.4.1.310 (vancomycin aglycone glucosyltransferase)

The same reaction in each source database:
- ModelSEED rxn40348 (UDP-alpha-D-glucose:vancomycin aglycone 48-O-beta-glucosyltransferase): UDP-glucose + Vancomycin aglycone = UDP + Desvancosaminyl-vancomycin
